RHEA:49108: Mg-13(1)-oxoprotoporphyrin 13-monomethyl ester + S-adenosyl-L-methionine = 3,8-divinyl protochlorophyllide a + 5'-deoxyadenosine + L-methionine + 2 H(+)

Left side:
- Mg-13(1)-oxoprotoporphyrin 13-monomethyl ester [magnesium 131-oxoprotoporphyrin 13-monomethyl ester(1−)]: CHEBI:60490; formula C35H31MgN4O5, charge -1; SMILES C=CC1=C(C)C2=[N+]3C1=Cc1c(C)c(C(=O)CC(=O)OC)c4n1[Mg-2]31n3c(c(C)c(C=C)c3=C2)=CC2=[N+]1C(=C4)C(CCC(=O)[O-])=C2C
- S-adenosyl-L-methionine [S-adenosyl-L-methionine zwitterion]: CHEBI:59789; formula C15H23N6O5S, charge 1; SMILES C[S+](CC[C@H]([NH3+])C(=O)[O-])C[C@H]1O[C@@H](n2cnc3c(N)ncnc32)[C@H](O)[C@@H]1O
Right side:
- 3,8-divinyl protochlorophyllide a [2,4-divinyl protochlorophyllide a(2−)]: CHEBI:58632; formula C35H28MgN4O5, charge -2; SMILES C=CC1=C(C)C2=[N+]3C1=Cc1c(C)c4c5n1[Mg-2]31n3c(c(C)c(C=C)c3=C2)=CC2=[N+]1C(=C5[C-](C(=O)OC)C4=O)C(CCC(=O)[O-])=C2C
- 5'-deoxyadenosine: CHEBI:17319; formula C10H13N5O3, charge 0; SMILES C[C@H]1O[C@@H](n2cnc3c(N)ncnc32)[C@H](O)[C@@H]1O
- L-methionine [L-methionine zwitterion]: CHEBI:57844; formula C5H11NO2S, charge 0; SMILES CSCC[C@H]([NH3+])C(=O)[O-]
- 2 x H(+) [hydron]: CHEBI:15378; formula H, charge 1; SMILES [H+]
Reaction SMILES (left to right): C=CC1=C(C)/C2=C/C3=[N+]4C(=CC5=C(C(=O)CC(=O)OC)C(C)=C6/C=C7/C(C=C)=C(C)C8=[N+]7[Mg-2]4(N56)N2/C1=C\8)C(CCC(=O)[O-])=C3C.C[S+](CC[C@H]([NH3+])C(=O)[O-])C[C@H]1O[C@@H](N2C=NC3=C2N=CN=C3N)[C@H](O)[C@@H]1O>>C=CC1=C(C)/C2=C/C3=[N+]4C(=C5C6=C(C(=O)[C-]5C(=O)OC)/C(C)=C5/C=C7/C(C=C)=C(C)C8=[N+]7[Mg-2]4(N65)N2/C1=C\8)C(CCC(=O)[O-])=C3C.C[C@H]1O[C@@H](N2C=NC3=C(N)N=CN=C32)[C@H](O)[C@@H]1O.CSCC[C@H]([NH3+])C(=O)[O-].[H+].[H+]
Status: approved, chemically balanced.
Cross-references: MetaCyc RXN-8799; KEGG R06270
Comment: RHEA:49108 part of RHEA:49096

Literature: PMID:14617630, PMID:19297239, PMID:10841582, PMID:2203738
